Pathway figure: Pro-vascular and anti-inflammatory mechanism of action of laromestrocel
Paper: Randomized Phase 2b Dose-Escalation Trial of Stem Cell Therapy with Laromestrocel for Aging Frailty. Jorge G. Ruiz, et al. Cell Stem Cell. 2026 Mar 05;33(3). PMC13035327, F5
Candidate Homo sapiens genes, from OCR of the figure and alias matching: TIMP2, TIMP3, MMP14

Caption: Laromestrocel secretes key factors regulating the angiopoietin and VEGF pathways. Secretion of TIMP2 attenuates proteolytic cleavage of the TIE2 receptor by MMP14, preserving the balance between Angpt 1 and Angpt 2 signaling cascades. Together with production of VEGF and downstream signaling through the AKT pathway, these pathways act synergistically to promote angiogenesis, epithelial cell homeostasis and integrity, vascular health, and other pro-vascular effects. Anti-inflammatory potential by preserving TIE2 signaling may therefore influence inflammaging
